Gene cluster studied by experiment.
Organism: Bacteroides fragilis
Genome: NC_016776.1, 1805684-1828904
Loci: BF638R_1539-BF638R_1563
Evidence: sequence homology analysis, microscopy
PMID: 20829291

Genes in order:

BF638R_RS07185 (rfbA), 1-891 (+)
BF638R_RS07195, 1582-2919 (+)
BF638R_RS07200, 2924-3982 (+)
BF638R_RS07205, 4446-4970 (+)
BF638R_RS07210 (rfbC), 4970-5557 (+)
BF638R_RS07215, 5564-6991 (+): transporter, TC 2.A.66.2.6
BF638R_RS07220, 6993-8015 (+)
BF638R_RS07225, 8076-9206 (+): signal transduction protein, Aminotran_1_2
BF638R_RS07230, 9418-10428 (+)
BF638R_RS07235, 10431-10976 (+)
BF638R_RS07240, 10994-11986 (+): transporter, TC 9.B.97.1.11
BF638R_RS07245, 11977-13125 (+)
BF638R_RS07250, 13134-14477 (+)
BF638R_RS07260, 15313-16008 (+)
BF638R_RS07265, 16021-16833 (+)
BF638R_RS07270, 16830-17918 (+): CAZyme, GT4
BF638R_RS07275, 17921-18991 (+): CAZyme, GT4
BF638R_RS24325, 19270-19452 (+)
BF638R_RS22750, 19483-19818 (+)
BF638R_RS22755, 19737-20120 (+)
BF638R_RS07290, 20208-21242 (+): CAZyme, GT4
BF638R_RS07295, 21259-22155 (+)
BF638R_RS07300, 22274-23221 (+): transporter, TC 9.B.146.1.7

The entry described above is capsule polysaccharide biosynthesis locus of Bacteroides fragilis (PUL0494).